Relations of Homo sapiens RAB21 in Comparative Toxicogenomics Database, through Pathway Commons
This database curates links between chemicals and genes. Its gene-to-gene pairs are inferred by rule, often only because both genes are linked to the same chemical, so the cited papers may not show a direct effect.

RAB21 has its state changed by OGA.
RAB21 is affected by (-)-demecolcine [PMID 23649840]; 4,4'-sulfonyldiphenol [PMID 34186270]; 5-fluorouracil [PMID 15205334]; Arsenic Trioxide [PMID 20458559]; Bisphenol B [PMID 34186270]; Manganese [PMID 17175027]; N(alpha)-methyl-L-tryptophan [PMID 31054353]; Resveratrol [PMID 23557933]; Vincristine [PMID 23649840]; Zinc deficiency [PMID 18593933]; acrylamide [PMID 32763439]; bisphenol A [PMID 25047013, 25181051, 34186270, 37567409]; cobalt dichloride [PMID 19376846]; copper(II) sulfate [PMID 19549813]; cyclosporin A [PMID 25562108]; disodium selenite [PMID 18175754]; doxorubicin [PMID 15205334]; enzyme inhibitor [PMID 23301498]; ethyl methanesulfonate [PMID 23649840]; formaldehyde [PMID 23649840]; gold molecular entity [PMID 34973136]; hydrogen peroxide [PMID 18951874]; ivermectin [PMID 32959892]; manganese(II) chloride [PMID 17175027]; methyl methanesulfonate [PMID 23649840].
RAB21 is affected by methylmercury chloride [PMID 28001369]; ozone [PMID 35430440]; ribonucleotide; temozolomide [PMID 31758290]; theophylline [PMID 18951874]; valproic acid [PMID 23179753, 25979313, 27188386, 29154799].